A KEGG ortholog group

Pathways
  Plant-pathogen interaction (map04626)

Name of this ortholog: AvrL567 protein
KEGG ortholog K13476
Symbol: AvrL567
